Candidate Homo sapiens genes, from OCR of the figure and alias matching: JAK1, JAK2, JAK3, TYK2, SOAT1, STAT1, STAT2, STAT3, STAT4, STAT6, STAT5A, STAT5B, CISH, STAM, RRM1, ACOX1, PSMA1, PSMA2, PSMA3, PSMA4, PSMA5, PSMA6, PSMA7, PSMA8, PSMB1, PSMB10, PSMB2, PSMB3, PSMB4, PSMB5, PSMB6, PSMB7, PSMB8, PSMB9, PSMC1, PSMC2, PSMC3, PSMC4, PSMC5, PSMC6, PSMD1, PSMD10, PSMD11, PSMD12, PSMD13, PSMD14, PSMD2, PSMD3, PSMD4, PSMD5, PSMD6, PSMD7, PSMD8, PSMD9, PSME1, PSME2, PSME3, PSMF1, SEM1, USP5, GFAP, PTPN11, ZHX2, ARAF, BRAF, RAF1, KRAS, HRAS, NRAS, AKT1, AKT2, AKT3, RORC, SETD2, IRF6, IFNG, TIMP1, MAPK1, MAPK3, MAPK11, MAPK12, MAPK13, MAPK14, MAPK8, MAPK9, MAPK10, MAP2K7, MAP2K1, MAP2K2, EPHB2, ATP7A, VHL, EPO, EPX, INA, PDC, MIF, AMH, S100A8, S100A9, CALM1, CALM2, CALM3, KRIT1, CAMKMT, NOS3, ENO4, NPPA, ATM, SLC2A1, CCNH, GNAS, P4HB, LDHA

Caption: KEGG representation of the JAK‐STAT signaling pathway in low STAT3 versus high STAT3 TCGA samples after testing for signaling KEGG pathways. STAT3 and c‐Myc are encircled in yellow. Color bar indicates z‐scored deregulation of genes. Blue, down‐regulation; red, up‐regulation.KEGG representation of the HIF‐1 signaling pathway in low STAT3 versus high STAT3 TCGA samples after testing for signaling KEGG pathways. STAT3 and HIF‐1α are encircled in yellow. Color bar indicates z‐scored deregulation of genes. Blue, down‐regulation; red, up‐regulation.
Paper: STAT3‐dependent analysis reveals PDK4 as independent predictor of recurrence in prostate cancer. Monika Oberhuber, et al. Mol Syst Biol. 2020 Apr;16(4):e9247. PMC7178451, EV1
Pathway figure: STAT3‐dependent analysis reveals PDK4 as independent predictor of recurrence in prostate cancer
